EC 2.3.2.37: ergosteryl-3beta-O-L-aspartate synthase

Class: Transferases (EC 2.-.-.-) > Acyltransferases (EC 2.3.-.-) > Aminoacyltransferases (EC 2.3.2.-)
Reaction catalysed:
- L-aspartyl-tRNA(Asp) + ergosterol = 1-(ergostan-3beta-yl)-L-aspartate + tRNA(Asp)
Rhea reactions: L-aspartyl-tRNA(Asp) + ergosterol = 1-(ergostan-3beta-yl)-L-aspartate + tRNA(Asp) (RHEA:76555)
Comments:
- The enzyme, detected in fungal species that belong to the Ascomycota and Basidiomycota phyla and characterized from Aspergillus fumigatus, is bifunctional.
- The AspRS domain catalyzes the transfer of L-aspartate to tRNA(Asp) (EC 6.1.1.12), while the second domain carries out the transfer of L-aspartate to the 3beta-hydroxyl of ergosterol.

Swiss-Prot proteins (3 in 3 organisms):
- Aspergillus fumigatus (strain ATCC MYA-4609 / CBS 101355 / FGSC A1100 / Af293) (Neosartorya fumigata): erdS (Q4WKG3)
- Aspergillus oryzae (strain ATCC 42149 / RIB 40) (Yellow koji mold): erdS (Q2URG4)
- Neurospora crassa (strain ATCC 24698 / 74-OR23-1A / CBS 708.71 / DSM 1257 / FGSC 987): erdS (Q7S6E2)
